OR10A5 (olfactory receptor, family 10, subfamily A, member 5)
Signalling relations curated in SPIKE. Organism: Homo sapiens.

- Member of: Olfactory receptors-F10 (family)